Reaction: pentan-1-ol (MNXM12601) + NADP(+) (MNXM5) = (E)-2-pentenal (MNXM728410) + NADPH (MNXM738702)
Not balanced or not checked.

The same reaction in each source database:
- ModelSEED: NADP + 1-Pentanol = NADPH + 3 H+ + (E)-2-penten-1-al

Names: alcohol dehydrogenase [NAD(P)+]; ALCOHOL-DEHYDROGENASE-NADP+-RXN.c.metaexp.CPD-13228_NADP_NADPH_PENTANOL; alcohol dehydrogenase [NAD(P)]; alcohol:NAD(P)+ oxidoreductase; aldehyde reductase (NADPH/NADH); retinal reductase; alcohol dehydrogenase [NAD(P)(+)]
EC numbers: 1.1.1.71 (alcohol dehydrogenase [NAD(P)(+)])
Source identifiers: ModelSEED rxn35984
MetaNetX MNXR181319
